# dolichyl-phosphooligosaccharide-protein glycotransferase
EC 2.4.99.21
Class: Transferases > Glycosyltransferases > Transferring other glycosyl groups
Systematic name: dolichyl-phosphooligosaccharide:protein-L-asparagine N-beta-D-oligosaccharidotransferase
Also called: AglB; archaeal oligosaccharyl transferase; dolichyl-monophosphooligosaccharide-protein glycotransferase

Reaction:
an archaeal dolichyl phosphooligosaccharide + [protein]-L-asparagine = an archaeal dolichyl phosphate + a glycoprotein with the oligosaccharide chain attached by N-beta-D-glycosyl linkage to a protein L-asparagine

Substrates:
archaeal dolichyl phosphooligosaccharide; [protein]-L-asparagine

Products:
archaeal dolichyl phosphate; glycoprotein with the oligosaccharide chain attached by N-beta-D-glycosyl linkage to a protein L-asparagine

Comment:
The enzyme, characterized from the archaea Methanococcus voltae and Haloferax volcanii, transfers a glycan component from dolichyl phosphooligosaccharide to external proteins. It is different from EC 2.4.99.18, dolichyl-diphosphooligosaccharide-protein glycotransferase, which uses dolichyl diphosphate as carrier compound in bacteria and eukaryotes. The enzyme participates in the N-glycosylation of proteins in some archaea. It requires Mn2+. Dolichol used by archaea is different from that used by eukaryotes. It is much shorter (C55-C60), it is alpha,omega-saturated and it may have additional unsaturated positions in the chain.

Orthologs:
dolichyl-phosphooligosaccharide-protein glycotransferase (aglB, K21306)

History:
EC 2.4.99.21 created 2015

References:
Chaban B et al. Identification of genes involved in the biosynthesis and attachment of Methanococcus voltae N-linked glycans: insight into N-linked glycosylation pathways in Archaea. Mol Microbiol 61:259-68 (2006) PMID:16824110
Larkin A et al. Biochemical evidence for an alternate pathway in N-linked glycoprotein biosynthesis. Nat Chem Biol 9:367-73 (2013) PMID:23624439
Cohen-Rosenzweig C et al. Substrate promiscuity: AglB, the archaeal oligosaccharyltransferase, can process  a variety of lipid-linked glycans. Appl Environ Microbiol 80:486-96 (2014) PMID:24212570
